N-methylputrescine + O2 + H2O = 4-methylaminobutanal + H2O2 + NH4(+)
Rhea reaction RHEA:71015

Left side:
- N-methylputrescine [N-methylputrescinium(2+)]: CHEBI:58039; formula C5H16N2, charge 2; SMILES C[NH2+]CCCC[NH3+]
- O2 [dioxygen]: CHEBI:15379; formula O2, charge 0; SMILES O=O
- H2O [water]: CHEBI:15377; formula H2O, charge 0; SMILES O
Right side:
- 4-methylaminobutanal [4-methylammoniobutanal]: CHEBI:190141; formula C5H12NO, charge 1; SMILES C[NH2+]CCCC=O
- H2O2 [hydrogen peroxide]: CHEBI:16240; formula H2O2, charge 0; SMILES OO
- NH4(+) [ammonium]: CHEBI:28938; formula H4N, charge 1; SMILES [NH4+]
Reaction SMILES (left to right): C[NH2+]CCCC[NH3+].O=O.[H]O[H]>>C[NH2+]CCCC=O.[H]OO[H].[H][N+]([H])([H])[H]
Status: approved, chemically balanced.
Gene Ontology function: GO:0008131 primary methylamine oxidase activity
Cross-references: MetaCyc RXN-8244; KEGG R05334
Specific form of: a primary methyl amine + O2 + H2O = an aldehyde + H2O2 + NH4(+) (RHEA:16153)

Enzymes curated in Swiss-Prot (2 proteins, 1 organisms):
- Nicotiana tabacum (Common tobacco): DAO1, Diamine oxidase [copper-containing] 1, peroxisomal (A0A1S3XSG2; physiological direction left-to-right; by similarity); MPO1, N-methylputrescine oxidase 1, peroxisomal (A0A1S4BDC4; physiological direction left-to-right; experimental; PMID:17174363, PMID:17283012, PMID:24287136)

Literature: PMID:17174363, PMID:17283012, PMID:24287136
